digeranylgeranylglyceryl phosphate (cpd15840) in ModelSEED biochemistry

formula C43H71O6P, charge -2, mass 714.0

BiGG dgggp

Formed in:
- Geranylgeranyl diphosphate + (S)-3-O-geranylgeranylglyceryl phosphate <=> PPi + digeranylgeranylglyceryl phosphate (rxn10485)
Consumed in:
- CTP + H+ + digeranylgeranylglyceryl phosphate <=> PPi + CDP-2,3-digeranylgeranyl-sn-glycerol (rxn10456)